# The Phenyl ThioSemiCarbazole Deriviative (PTSC-D) Family (TC 2.B.103)

Transporter Classification Database family. Class 2: Electrochemical Potential-driven Transporters; subclass 2.B: Nonribosomally synthesized porters.

The Phenyl ThioSemiCarbazole Deriviative (PTSC-D) Family

Phenylthiosemicarbazoles (6) with an imine group adjacent to thiourea were reported to show a flat planar structure, presumably due to intramolecular H-bonding (Howe et al. 2016). The conformational locking of compound 6a-cis was confirmed because no change in the 1H NMR chemical shift of the NH protons was observed upon titration with a chloride source in DMSO-d6. These molecules function as ion carriers and co-transport H+/Cl. Maximal ion transport was observed at pH 4.0 due to protonation of the imine and the resulting conformational freedom for compounds 6. 6a and 6b were found to be the most efficient among the compounds studied. The pH modulation was maximal for 6a, wherein the ratio of EC50 at pH 7.2 to pH 4.0 was 640 compared to the 250 and ∼77 for 6b and 6c, respectively. The higher basicity of the imino-N of 6b than that of 6a resulted in the difference in the observed ion transport at pH 7. 7a–7c without an imine group showed no significant pH dependence.

(a) Structures of phenyl semicarbazole ion transporters 6a–7c; (b) mechanism of pH-dependent conformationally driven Cl transport.